IPO8: innate immunity interactions
Curated in InnateDB. Organism: Homo sapiens.

- IPO8 interacts with GFI1 (physical association). two hybrid, PMID 19506020
- YWHAE interacts with IPO8 (physical association). anti tag coimmunoprecipitation, epithelial cell, embryonic kidney cell line, PMID 20462248; affinity chromatography technology, PMID 20462248